Reaction: (S)-malate (MNXM1107192) + ubiquinone-2 (MNXM723089) = ubiquinol-8 (MNXM191) + oxaloacetate (MNXM46)
Not balanced or not checked.
Compounds:
- (S)-malate (MNXM1107192; chebi:15589), C4H4O5, charge -2, SMILES O=C([O-])C[C@H](O)C(=O)[O-]
- ubiquinone-2 (MNXM723089; chebi:46372), C19H26O4, charge 0, SMILES COC1=C(OC)C(=O)C(C/C=C(\C)CCC=C(C)C)=C(C)C1=O
- ubiquinol-8 (MNXM191; chebi:61682), C49H76O4, charge 0, SMILES COC1=C(O)C(C)=C(C/C=C(\C)CC/C=C(\C)CC/C=C(\C)CC/C=C(\C)CC/C=C(\C)CC/C=C(\C)CC/C=C(\C)CCC=C(C)C)C(O)=C1OC
- oxaloacetate (MNXM46; chebi:16452), C4H2O5, charge -2, SMILES O=C([O-])CC(=O)C(=O)[O-]

The same reaction in each source database:
- ModelSEED: L-Malate + Q = Oxaloacetate + Ubiquinol-8

Names: Malate dehydrogenase (ubiquinone 8 as acceptor); MDH2

Source identifiers: ModelSEED rxn13852
MetaNetX MNXR144888
